OptFlux repository model iTO977: Nicotinic acid synthesis from TRP
Organism: Saccharomyces cerevisiae S288C
11 reactions and 9 genes.

reaction | equation | compartment | EC | gene rule | PMID
Nicotinate-nucleotide pyrophosphorylase [carboxylating] | quinolinate_C7H5NO4 + 5-phospho-alpha-D-ribose 1-diphosphate_C5H13O14P3 -> CO2_CO2 + nicotinate D-ribonucleotide_C11H14NO9P + diphosphate_H4O7P2 | mitochondrion | 2.4.2.19 | BNA6 [YFR047C] | -
Nicotinamide-nucleotide adenylyltransferase 1 | ATP_C10H16N5O13P3 + nicotinate D-ribonucleotide_C11H14NO9P -> diphosphate_H4O7P2 + deamido-NAD(+)_C21H26N6O15P2 | mitochondrion | 2.7.7.1 | NMA1 [YLR328W] | -
Glutamine-dependent NAD(+) synthetase | ATP_C10H16N5O13P3 + deamido-NAD(+)_C21H26N6O15P2 + NH3_H3N -> AMP_C10H14N5O7P + NAD(+)_C21H27N7O14P2 + diphosphate_H4O7P2 | mitochondrion | 6.3.5.1 | QNS1 [YHR074W] | -
NADH kinase POS5, mitochondrial | ATP_C10H16N5O13P3 + NAD(+)_C21H27N7O14P2 -> NADP(+)_C21H28N7O17P3 + ADP_C10H15N5O10P2 | mitochondrion | 2.7.1.86 | (YEF1 [YEL041W] or UTR1 [YJR049C]) or POS5 [YPL188W] | -
NADP phosphatase | NADP(+)_C21H28N7O17P3 -> phosphate_H3O4P + NAD(+)_C21H27N7O14P2 | mitochondrion | 3.1.2.- | - | -
NAD+ nucleosidase, mitochondrial | NAD(+)_C21H27N7O14P2 -> nicotinamide_C6H6N2O + 5-deoxy-D-ribofuranos-5-yl-ADP_C15H23N5O14P2 | mitochondrion | 3.2.2.5 | - | -
Nicotinamidase | nicotinamide_C6H6N2O <-> nicotinate_C6H5NO2 + NH3_H3N | mitochondrion | 3.5.1.19 | PNC1 [YGL037C] | -
Nicotinate phosphoribosyltransferase | 5-phospho-alpha-D-ribose 1-diphosphate_C5H13O14P3 + nicotinate_C6H5NO2 -> nicotinate D-ribonucleotide_C11H14NO9P + diphosphate_H4O7P2 | mitochondrion | 2.4.2.11 | NPT1 [YOR209C] | -
Purine nucleoside phosphorylase | phosphate_H3O4P + adenosine_C10H13N5O4 <-> alpha-D-ribose 1-phosphate_C5H11O8P + adenine_C5H5N5 | mitochondrion | 2.4.2.1 | PNP1 [YLR209C] | -
Purine nucleoside phosphorylase | phosphate_H3O4P + guanosine_C10H13N5O5 <-> alpha-D-ribose 1-phosphate_C5H11O8P + guanine_C5H5N5O | mitochondrion | 2.4.2.1 | PNP1 [YLR209C] | -
Nicotinamide-nucleotide adenylyltransferase 1 | ATP_C10H16N5O13P3 + nicotinamide mononucleotide_C11H15N2O8P -> NAD(+)_C21H27N7O14P2 + diphosphate_H4O7P2 | mitochondrion | 2.7.7.1 | NMA1 [YLR328W] | -